MNXR200078: prostaglandin-I synthase

Reaction: H(+) + prostaglandin H3 = PGI3
Mass and charge balanced.
EC numbers: 5.3.99.4 (prostaglandin-I synthase)

The same reaction in each source database:
- MetaCyc RXN-23490: prostaglandin H3 => prostaglandin I3
